tormentic acid
Homo sapiens, Comparative Toxicogenomics Database, MeSH C000707859

Interactions in context:
- 2-(2-amino-3-methoxyphenyl)-4H-1-benzopyran-4-one promotes the reaction [tormentic acid promotes the reaction [Oxygen deficiency results in increased phosphorylation of AKT1 protein]] (PMID 32298737)
- 2-(4-morpholinyl)-8-phenyl-4H-1-benzopyran-4-one inhibits the reaction [tormentic acid inhibits the reaction [Oxygen deficiency results in increased phosphorylation of AKT1 protein]] (PMID 32298737)
- tormentic acid promotes the reaction [Oxygen deficiency results in increased phosphorylation of AKT1 protein] (PMID 32298737)
- 2-(2-amino-3-methoxyphenyl)-4H-1-benzopyran-4-one promotes the reaction [tormentic acid inhibits the reaction [Oxygen deficiency results in increased cleavage of CASP3 protein]] (PMID 32298737)
- 2-(4-morpholinyl)-8-phenyl-4H-1-benzopyran-4-one inhibits the reaction [tormentic acid inhibits the reaction [Oxygen deficiency results in increased cleavage of CASP3 protein]] (PMID 32298737)
- tormentic acid inhibits the reaction [Oxygen deficiency results in increased cleavage of CASP3 protein] (PMID 32298737)
- 2-(2-amino-3-methoxyphenyl)-4H-1-benzopyran-4-one promotes the reaction [tormentic acid inhibits the reaction [Oxygen deficiency results in increased cleavage of CASP9 protein]] (PMID 32298737)
- 2-(4-morpholinyl)-8-phenyl-4H-1-benzopyran-4-one inhibits the reaction [tormentic acid inhibits the reaction [Oxygen deficiency results in increased cleavage of CASP9 protein]] (PMID 32298737)
- tormentic acid inhibits the reaction [Oxygen deficiency results in increased cleavage of CASP9 protein] (PMID 32298737)
- 2-(2-amino-3-methoxyphenyl)-4H-1-benzopyran-4-one promotes the reaction [tormentic acid inhibits the reaction [Oxygen deficiency results in increased expression of CYCS protein]] (PMID 32298737)
- 2-(4-morpholinyl)-8-phenyl-4H-1-benzopyran-4-one inhibits the reaction [tormentic acid inhibits the reaction [Oxygen deficiency results in increased expression of CYCS protein]] (PMID 32298737)
- tormentic acid inhibits the reaction [Oxygen deficiency results in increased expression of CYCS protein] (PMID 32298737)
- 2-(2-amino-3-methoxyphenyl)-4H-1-benzopyran-4-one inhibits the reaction [tormentic acid promotes the reaction [Oxygen deficiency results in increased phosphorylation of MAPK1 protein]] (PMID 32298737)
- 2-(4-morpholinyl)-8-phenyl-4H-1-benzopyran-4-one inhibits the reaction [tormentic acid promotes the reaction [Oxygen deficiency results in increased phosphorylation of MAPK1 protein]] (PMID 32298737)
- tormentic acid promotes the reaction [Oxygen deficiency results in increased phosphorylation of MAPK1 protein] (PMID 32298737)
- 2-(2-amino-3-methoxyphenyl)-4H-1-benzopyran-4-one inhibits the reaction [tormentic acid promotes the reaction [Oxygen deficiency results in increased phosphorylation of MAPK3 protein]] (PMID 32298737)
- 2-(4-morpholinyl)-8-phenyl-4H-1-benzopyran-4-one inhibits the reaction [tormentic acid promotes the reaction [Oxygen deficiency results in increased phosphorylation of MAPK3 protein]] (PMID 32298737)
- tormentic acid promotes the reaction [Oxygen deficiency results in increased phosphorylation of MAPK3 protein] (PMID 32298737)

Effects on cell and tissue processes:
- 2-(2-amino-3-methoxyphenyl)-4H-1-benzopyran-4-one promotes the reaction [tormentic acid inhibits the reaction [Oxygen deficiency results in increased apoptotic process]], in Human Umbilical Vein Endothelial Cells, Cell Line, Transformed (PMID 32298737)
- 2-(4-morpholinyl)-8-phenyl-4H-1-benzopyran-4-one inhibits the reaction [tormentic acid inhibits the reaction [Oxygen deficiency results in increased apoptotic process]], in Human Umbilical Vein Endothelial Cells, Cell Line, Transformed (PMID 32298737)
- tormentic acid inhibits the reaction [Oxygen deficiency results in increased apoptotic process], in Human Umbilical Vein Endothelial Cells, Cell Line, Transformed (PMID 32298737)
- 2-(2-amino-3-methoxyphenyl)-4H-1-benzopyran-4-one promotes the reaction [tormentic acid inhibits the reaction [Oxygen deficiency results in decreased cellular metabolic process]], in Human Umbilical Vein Endothelial Cells, Cell Line, Transformed (PMID 32298737)
- 2-(4-morpholinyl)-8-phenyl-4H-1-benzopyran-4-one inhibits the reaction [tormentic acid inhibits the reaction [Oxygen deficiency results in decreased cellular metabolic process]], in Human Umbilical Vein Endothelial Cells, Cell Line, Transformed (PMID 32298737)
- tormentic acid inhibits the reaction [Oxygen deficiency results in decreased cellular metabolic process], in Human Umbilical Vein Endothelial Cells, Cell Line, Transformed (PMID 32298737)
